# Pdpk1 (3-phosphoinositide dependent protein kinase-1)

Organism: Rattus norvegicus
Source: PhosphoSitePlus kinase-substrate dataset
Notation: residue and position, then seven residues on each side, with modifiable residues in lower case

Substrates (6):
- Kidins220 (kinase D-interacting substrate 220): S918 RTITRQMsFDLTKLL in KAP_NTPase (in vivo)
- Prkcd (protein kinase C, delta): T505 FGENRAstFCGTPDy in Pkinase (in vivo and in vitro, human kinase)
- Prkcz (protein kinase C, zeta): T410 GPGDTTStFCGTPNY in Pkinase (in vivo and in vitro, human kinase); T560 TSEPVQLtPDDEDVI in Pkinase_C (in vivo and in vitro); T410 GPGDTTStFCGTPNY in Pkinase (in vivo and in vitro)
- Rps6ka1 (ribosomal protein S6 kinase A1): S221 DHEKKAYsFCGTVEY in Pkinase (in vivo, human kinase)
- Rps6kb1 (ribosomal protein S6 kinase B1): T412 NQVFLGFtYVAPSVL in Pkinase_C (in vivo)
- Sgk1 (serum/glucocorticoid regulated kinase 1): T256 EHNGTTstFCGTPEY in Pkinase (in vivo, human kinase); T256 EHNGTTstFCGTPEY in Pkinase (in vitro)
